Hhip, Hedgehog-interacting protein (Rattus norvegicus)

Lipid-related gene in the LIPID MAPS Proteome Database (LMP013082). Gene ID 291936. UniProt D3ZGL3.

Synonyms: RGD1564108;
Alternate names: hedgehog-interacting protein; Hedgehog-interacting protein-like;
Map Location: 19q11
KEGG pathways: Basal cell carcinoma; cAMP signaling pathway; Hedgehog signaling pathway; Pathways in cancer
GO function: oxidoreductase activity, acting on the CH-OH group of donors, quinone or similar compound as acceptor (IEA); quinone binding (IEA); zinc ion binding (IEA)
GO process: carbohydrate metabolic process (IEA); dorsal/ventral pattern formation (IEA); epithelial tube branching involved in lung morphogenesis (IEA); negative regulation of smoothened signaling pathway (IEA); neuroblast proliferation (IEA); regulation of fibroblast growth factor receptor signaling pathway (IEA); skeletal system morphogenesis (IEA); smoothened signaling pathway (IEA)
GO component: cell surface (IEA); integral component of plasma membrane (IEA)
Domains: EGF-like, conserved site; Epidermal growth factor-like domain; Folate_rcpt-like; Glc/Sorbosone_DH; Six-bladed beta-propeller, TolB-like; Soluble quinoprotein glucose/sorbosone dehydrogenase